DDX54 (DEAD (Asp-Glu-Ala-Asp) box polypeptide 54)
Signalling relations curated in SPIKE. Organism: Homo sapiens.

- Interacts with: ESR2 [PMID 12466272]